Organism: Pseudomonas paraeruginosa PA7
EC: 6.1.1.4

Reactions catalysed
L-Leucine + Adenosine triphosphate + Hydrogen Ion + tRNA(Leu) => Adenosine monophosphate + Pyrophosphate + L-Leucyl-tRNA(Leu)

Enzyme or complex: leucyl-tRNA synthetase (Leucine--tRNA ligase, leuS, UniProt A6V0C2)